RHEA:72283: methoxylated aromatic compound--corrinoid protein Co-methyltransferase

Enzyme classification: EC 2.1.1.382, methoxylated aromatic compound--corrinoid protein Co-methyltransferase
Equation: a methoxylated aromatic compound + Co(I)-[methoxylated-aromatic-compound-specific corrinoid protein] + H(+) = a phenol + methyl-Co(III)-[methoxylated-aromatic-compound-specific corrinoid protein]
Left side:
- a methoxylated aromatic compound [methoxylated aromatic compound]: CHEBI:192244; formula C7H3OR5, charge 0; SMILES *c1c(*)c(*)c(OC)c(*)c1*
- Co(I)-[methoxylated-aromatic-compound-specific corrinoid protein]: GENERIC:18101; reactive part Co(+) (CHEBI:85033)
- H(+) [hydron]: CHEBI:15378; formula H, charge 1; SMILES [H+]
Right side:
- a phenol [phenols]: CHEBI:33853; formula C6HOR5, charge 0; SMILES *c1c(*)c(*)c(O)c(*)c1*
- methyl-Co(III)-[methoxylated-aromatic-compound-specific corrinoid protein]: GENERIC:18102; reactive part methyl-Co(III) (CHEBI:85035)
Reaction SMILES (left to right): *C1=C(*)C(*)=C(OC)C(*)=C1*.[Co+].[H+]>>*C1=C(*)C(*)=C(O)C(*)=C1*.C[Co+2]
Status: approved, chemically balanced.
Cross-references: MetaCyc RXN-22559
General form of 7 reaction(s):
- Co(I)-[methoxylated-aromatic-compound-specific corrinoid protein] + vanillate + H(+) = methyl-Co(III)-[methoxylated-aromatic-compound-specific corrinoid protein] + 3,4-dihydroxybenzoate (RHEA:72327)
- 3-hydroxy-4-methoxybenzoate + Co(I)-[methoxylated-aromatic-compound-specific corrinoid protein] + H(+) = methyl-Co(III)-[methoxylated-aromatic-compound-specific corrinoid protein] + 3,4-dihydroxybenzoate (RHEA:72331)
- syringate + Co(I)-[methoxylated-aromatic-compound-specific corrinoid protein] + H(+) = 3-O-methylgallate + methyl-Co(III)-[methoxylated-aromatic-compound-specific corrinoid protein] (RHEA:72335)
- guaiacol + Co(I)-[methoxylated-aromatic-compound-specific corrinoid protein] + H(+) = methyl-Co(III)-[methoxylated-aromatic-compound-specific corrinoid protein] + catechol (RHEA:72339)
- 3-methoxyphenol + Co(I)-[methoxylated-aromatic-compound-specific corrinoid protein] + H(+) = resorcinol + methyl-Co(III)-[methoxylated-aromatic-compound-specific corrinoid protein] (RHEA:72343)
- veratrole + Co(I)-[methoxylated-aromatic-compound-specific corrinoid protein] + H(+) = 3-methoxyphenol + methyl-Co(III)-[methoxylated-aromatic-compound-specific corrinoid protein] (RHEA:72347)
- 2-methoxybenzoate + Co(I)-[methoxylated-aromatic-compound-specific corrinoid protein] + H(+) = methyl-Co(III)-[methoxylated-aromatic-compound-specific corrinoid protein] + salicylate (RHEA:72619)

Literature: PMID:33913565, PMID:11344134, PMID:34145392, PMID:11409548, PMID:9654069
